afimoxifene
Kryptolebias marmoratus, Comparative Toxicogenomics Database, MeSH C016601

Afimoxifene results in increased expression of mRNA:
- CLOCK (PMID 24726801)
